# PLA2G12B, phospholipase A2, group XIIB (Homo sapiens)

Lipid-related gene in the LIPID MAPS Proteome Database (LMP002677). Gene ID 84647. UniProt Q9BX93.

Synonyms: GXIIB; GXIIIsPLA2; PLA2G13
Alternate names: group XIIB secretory phospholipase A2-like protein; sPLA2-GXIIB; phospholipase A2, group XIII; group XIII secreted phospholipase A2; group XIII secretory phospholipase A2-like protein
Map Location: 10q22.1
Summary: Phospholipase A2 (PLA2) enzymes catalyze hydrolysis of glycolipids to release free fatty acids and lysophospholipids. PLA2G12B belongs to the PLA2 family, but it is catalytically inactive due to an amino acid change in its active site and has altered phospholipid-binding properties (Rouault et al., 2003 [PubMed 14516201]).[supplied by OMIM, Mar 2008]
Cofactor: Name=Ca(2+); Xref=ChEBI
Function: Not known; does not seem to have catalytic activity.
Similarity: Belongs to the phospholipase A2 family.
Subcellular Location: Secreted.
Tissue Specificity: Strong expression in liver, small intestine and kidney.
KEGG pathways: Fat digestion and absorption; Pancreatic secretion; Ras signaling pathway; Vascular smooth muscle contraction
GO function: calcium ion binding (IEA); phospholipase A2 activity (IEA)
GO process: cholesterol homeostasis (IEA); lipid catabolic process (IEA); triglyceride homeostasis (IEA)
GO component: extracellular region (IEA)
Domains: Phospholipase A2 domain; Phospholipase A2, group XII secretory